GntR family transcriptional regulator, galactonate operon transcriptional repressor
KEGG ortholog K19776
Symbol: dgoR

## Functional classification
  KEGG Orthology (KO) > Brite Hierarchies > Protein families: genetic information processing > Transcription factors
  Transcription factors > Prokaryotic type > Helix-turn-helix > GntR family

## Genes in model organisms
  Escherichia coli K-12 MG1655: dgoR

## Cross-references
  COG: COG2186

## References
  Cooper RA. The utilisation of D-galactonate and D-2-oxo-3-deoxygalactonate by Escherichia coli K-12. Biochemical and genetical studies. Arch Microbiol 118:199-206 (1978) PMID:211976
